Pathway figure: Summary of the role of apoptotic cells in different immunosuppressive therapies
Paper: Apoptotic cell-based therapies against transplant rejection: role of recipient’s dendritic cells. Adrian E. Morelli, et al. Apoptosis. 2010 Sep;15(9):1083-1097. PMC2929431, F2
Candidate Homo sapiens genes, from OCR of the figure and alias matching: CD8B, CD8A, CD4

Caption: Summary of the role of apoptotic cells in different immunosuppressive therapies. Apoptotic cell therapy, ECP, DST, tolerogenic DC therapies and anti-CD3 Ab immunotherapy likely modulate Ag-specific immune responses and inflammation in transplantation by a common mechanism: in vivo generation of apoptotic cells. Therapeutically-administered (i.v.) or -induced apoptotic cells deliver potent immunosuppressive signals plus the entire repertoire of donor Ag (the latter in apoptotic cell therapy, DST and tolerogenic DC therapies) to quiescent APC of secondary lymphoid organs. Presentation of donor Ag by these quiescent APC induces defective activation of indirect pathway CD4 T cells followed by T cell deletion and generation of Treg. As a consequence of the regulatory effects of apoptotic cells on donor-reactive T lymphocytes, allo-specific B cells do not receive adequate help from indirect pathway CD4 T cells and therefore, are unable to differentiate into the plasma cells that secrete alloAb
